Organism: Thermus thermophilus (strain ATCC BAA-163 / DSM 7039 / HB27)

Member: Pyridoxal 5'-phosphate synthase subunit PdxS, gene pdxS (TT_C0352), UniProt Q72KG1, EC 4.3.3.6
  aldehydo-D-ribose 5-phosphate + D-glyceraldehyde 3-phosphate + L-glutamine = pyridoxal 5'-phosphate + L-glutamate + phosphate + 3 H2O + H(+) [RHEA:31507]
  Function: Catalyzes the formation of pyridoxal 5'-phosphate from ribose 5-phosphate (RBP), glyceraldehyde 3-phosphate (G3P) and ammonia. The ammonia is provided by the PdxT subunit. Can also use ribulose 5-phosphate and dihydroxyacetone phosphate as substrates, resulting from enzyme-catalyzed isomerization of RBP and G3P, respectively.
  Evidence for the pathway: by sequence model
Member: Pyridoxal 5'-phosphate synthase subunit PdxT, gene pdxT (TT_C0355), UniProt Q72KF8, EC 4.3.3.6, 3.5.1.2
  aldehydo-D-ribose 5-phosphate + D-glyceraldehyde 3-phosphate + L-glutamine = pyridoxal 5'-phosphate + L-glutamate + phosphate + 3 H2O + H(+) [RHEA:31507]
  L-glutamine + H2O = L-glutamate + NH4(+) [RHEA:15889]
  Evidence for the pathway: by sequence model

Pathway: pyridoxal 5'-phosphate biosynthesis (cofactor biosynthesis) in Thermus thermophilus (strain ATCC BAA-163 / DSM 7039 / HB27).
